Pathway figure: Important molecular mechanisms by which AEG-1 induces chemoresistance
Paper: Multifunctional Role of Astrocyte Elevated Gene-1 (AEG-1) in Cancer: Focus on Drug Resistance. Debashri Manna, et al. Cancers (Basel). 2021 Apr;13(8):1792. PMC8069505, F3
Possible Homo sapiens genes, matched automatically to the figure's text: ABCB1, MTOR, DPYD, ATG5, ALDH3A1

Caption: Important molecular mechanisms by which AEG-1 induces chemoresistance. AEG-1 binds to the multidrug resistance 1/ATP binding cassette subfamily B member 1 (MDR1/ABCB1) mRNA and increases its translation, thereby causing doxorubicin resistance. AEG-1 induces the transcription factor late SV40 factor (LSF), resulting in an increase in thymidylate synthase, the substrate of 5-fluorouracil (5-FU), and increases the 5-FU-metabolizing enzyme dihydropyrimidine dehydrogenase (DPYD), collectively resulting in 5-FU resistance. AEG-1 activates the AMP-activated protein kinase/mammalian target of rapamycin (AMPK/mTOR) pathway, resulting in increased ATG5 and protective autophagy, which confer a resistance to doxorubicin and 5-FU. AEG-1 interacts with retinoid X receptor (RXR), inhibiting retinoic acid receptor (RAR)/RXR-mediated gene regulation and thereby causing a resistance to retinoic acid. The AEG-1-induced expression of MET proto-oncogene, receptor tyrosine kinase (MET) and aldehyde dehydrogenase 3 family member A1 (ALDH3A1) resulted in a resistance to paclitaxel, doxorubicin and 4-hydroperoxycyclophosphamide (4-HC). See the text for more details.
